Rex regulon
Streptococcus uberis 0140J, RegPrecise 3

Biological process: Energy metabolism
Effector: NADH
Regulator family: Rex
Regulator locus tag: SUB0845
Regulog: Rex - Streptococcaceae
Regulator type: Transcription factor
Regulation mode: repressor
Size: 11 genes in 10 operons
Method: comparative genomics reconstruction; positions are relative to the first gene's start codon

Regulated operons:
- adhE. Sites: TTGAAAAAAAGTTCACAA at -116 (score 5.2); TTGTGAAACTATTTACAA at -93 (score 5.5); TTGTGAAACTTTTAACAA at -38 (score 5.5). Genes: adhE (SUB0063): Alcohol dehydrogenase (EC 1.1.1.1), Fe-dependent; Acetaldehyde dehydrogenase (EC 1.2.1.10).
- gap. Site: AAGTTAATCTTTTCACAA at -78 (score 4.7). Genes: gap (SUB1630): NAD-dependent glyceraldehyde-3-phosphate dehydrogenase (EC 1.2.1.12).
- fba. Site: TTGTGCTAAAATGAACAA at -59 (score 4.4). Genes: fba (SUB0330): Fructose-bisphosphate aldolase class II (EC 4.1.2.13).
- pgk. Site: TTGTGAAAAAAATAATTT at -96 (score 4.5). Genes: pgk (SUB1629): Phosphoglycerate kinase (EC 2.7.2.3).
- rex-guaA. Site: TTGTTACAATAGTAACAT at -52 (score 4.4). Genes: rex (SUB0845): Redox-sensitive transcriptional regulator Rex, Rex family; guaA (SUB0844): Glutamine amidotransferase.
- tpi. Site: TTGTGAAAATTATCCCAA at -98 (score 5.2). Genes: tpi (SUB0605): Triosephosphate isomerase (EC 5.3.1.1).
- noxE. Sites: TTGTGAATTTATGAACTA at -170 (score 4.6); TTGTGAAAAGAGGAACAA at -24 (score 4.7). Genes: noxE (SUB0877): NADH oxidase (EC 1.6.99.3).
- ldh. Site: GTGACAAACTATTCACAA at -77 (score 4.3). Genes: ldh (SUB0879): L-lactate dehydrogenase (EC 1.1.1.27).
- forT. Site: TTGTGAAAATGATAACTA at -29 (score 4.9). Genes: forT (SUB1260): Formate/nitrite family of transporters.
- eno. Sites: AAGTGAAATTTTTCATTA at -101 (score 4.3); TTGTGATATTATGGACAT at -52 (score 4.2). Genes: eno (SUB0655): Enolase (EC 4.2.1.11).
